MNXR137224: 3-oxoacyl-[acyl-carrier-protein] reductase

Reaction: 3-hydroxyhexanoyl-acp (MNXM10029) + NADP(+) (MNXM5) = 3-Oxohexanoyl-[acp] (MNXM728607) + NADPH (MNXM738702)
Not balanced or not checked.
Compounds:
- 3-hydroxyhexanoyl-acp (MNXM10029; seedM:cpd16856)
- NADP(+) (MNXM5; chebi:58349), C21H25N7O17P3, charge -3, SMILES NC(=O)C1=CC=C[N+]([C@@H]2O[C@H](COP(=O)([O-])OP(=O)([O-])OC[C@H]3O[C@@H](N4C=NC5=C4N=CN=C5N)[C@H](OP(=O)([O-])[O-])[C@@H]3O)[C@@H](O)[C@H]2O)=C1
- 3-Oxohexanoyl-[acp] (MNXM728607; seedM:cpd11486)
- NADPH (MNXM738702; chebi:57783), C21H26N7O17P3, charge -4, SMILES NC(=O)C1=CN([C@@H]2O[C@H](COP(=O)([O-])OP(=O)([O-])OC[C@H]3O[C@@H](N4C=NC5=C4N=CN=C5N)[C@H](OP(=O)([O-])[O-])[C@@H]3O)[C@@H](O)[C@H]2O)C=CC1

The same reaction in each source database:
- ModelSEED rxn12939 (3-oxoacyl-[acyl-carrier-protein] reductase; FAS2_2_2): NADPH + H+ + 3-Oxohexanoyl-[acp] = NADP + 3-hydroxyhexanoyl-acp
- ModelSEED rxn30170 (Mitochondrial 3-oxoacyl-[acyl-carrier-protein] reductase; 3-oxoacyl-[acyl-carrier-protein] reductase; OAR1_2): NADPH + H+ + 3-Oxohexanoyl-[acp] = NADP + 3-hydroxyhexanoyl-acp
